RPL7P1 (Homo sapiens): relations recorded in Comparative Toxicogenomics Database
Pathway Commons computed the links between genes from records about chemicals. Many just mean that two genes share a chemical or a treatment in the cited papers.

RPL7P1 has its expression controlled by NAT10 [PMID 35877022].